Protoporphyrin-IX biosynthesis in Natranaerobius thermophilus (strain ATCC BAA-1301 / DSM 18059 / JW/NM-WN-LF)

Class: Porphyrin-containing compound metabolism

Sub-pathway: 5-aminolevulinate from L-glutamyl-tRNA(Glu)
Step 1 of 2: Glutamyl-tRNA reductase, gene hemA (Nther_1121), UniProt B2A1G4, EC 1.2.1.70
  (S)-4-amino-5-oxopentanoate + tRNA(Glu) + NADP(+) = L-glutamyl-tRNA(Glu) + NADPH + H(+) [RHEA:12344]
  Evidence for the pathway: by sequence model
Step 2 of 2: Glutamate-1-semialdehyde 2,1-aminomutase, gene hemL (Nther_1131), UniProt B2A1H4, EC 5.4.3.8
  (S)-4-amino-5-oxopentanoate = 5-aminolevulinate [RHEA:14265]
  Cofactors: pyridoxal 5'-phosphate
  Location: Cytoplasm
  Evidence for the pathway: by sequence model

Sub-pathway: coproporphyrinogen-III from 5-aminolevulinate
Step 2 of 4: Porphobilinogen deaminase, gene hemC (Nther_1124), UniProt B2A1G7, EC 2.5.1.61
  4 porphobilinogen + H2O = hydroxymethylbilane + 4 NH4(+) [RHEA:13185]
  Cofactors: dipyrromethane
  Evidence for the pathway: by sequence model
